Caption: LSS could induce Cav-1 activation and cluster from cytoplasm to cell membrane, and triggered the activation of the PI3K/Akt/mTOR pathway to upregulate MT1-MMP expression and accelerate ECM degradation. In addition, LSS could also remodel cytoskeleton and caveolae trafficking, and promote invadopodia formation and MT1-MMP translocate to the invadopodia, which consequently led to cancer cell hematogenous metastasis.
Paper: Mechanosensitive caveolin-1 activation-induced PI3K/Akt/mTOR signaling pathway promotes breast cancer motility, invadopodia formation and metastasis in vivo. Hong Yang, et al. Oncotarget. 2016 Mar 29;7(13):16227-16247. PMC4941310, F14
Pathway figure: Mechanosensitive caveolin-1 activation-induced PI3K/Akt/mTOR signaling pathway promotes breast cancer motility, invadopodia formation and metastasis in vivo
